MAGEB2 (Homo sapiens): relations recorded in Comparative Toxicogenomics Database
Gene-to-gene relations here were derived automatically, often by joining two papers through a shared chemical. They need not mean that one gene acts on the other.

MAGEB2 has its state changed by OGA.
MAGEB2 is affected by 5-aza-2'-deoxycytidine [PMID 19401350, 20381863]; 5-fluorouracil [PMID 15352031]; Arsenic [PMID 36861143]; Resveratrol [PMID 23557933]; benzo[a]pyrene [PMID 27901495]; bleomycin A5 [PMID 21040473]; cisplatin [PMID 27594783]; enzyme inhibitor [PMID 23301498]; ribonucleotide; silicon dioxide [PMID 25895662]; sulforaphane [PMID 26833863]; valproic acid [PMID 24383497, 24935251, 28001369].